MNXR133894: phospho-N-acetylmuramoyl-pentapeptide-transferase

Reaction: UMP + Undecaprenyl-diphospho-N-acetylmuramoyl-glycyl-D-glutamyl-L-lysyl-L-alanyl-D-alanine = all-trans-undecaprenyl phosphate + UDP-N-acetylmuramoyl-glycyl-D-glutamyl-L-lysyl-L-alanyl-D-alanine
Not balanced or not checked.
Compounds:
- UMP (MNXM1104823; chebi:57865), C9H11N2O9P, charge -2, SMILES O=C1C=CN([C@@H]2O[C@H](COP(=O)([O-])[O-])[C@@H](O)[C@H]2O)C(=O)N1
- Undecaprenyl-diphospho-N-acetylmuramoyl-glycyl-D-glutamyl-L-lysyl-L-alanyl-D-alanine (MNXM169387; sabiorkM:23711)
- all-trans-undecaprenyl phosphate (MNXM1371451; chebi:57654), C55H89O4P, charge -2, SMILES CC(C)=CCC/C(C)=C/CC/C(C)=C/CC/C(C)=C/CC/C(C)=C/CC/C(C)=C/CC/C(C)=C/CC/C(C)=C/CC/C(C)=C/CC/C(C)=C/CC/C(C)=C/COP(=O)([O-])[O-]
- UDP-N-acetylmuramoyl-glycyl-D-glutamyl-L-lysyl-L-alanyl-D-alanine (MNXM169369; sabiorkM:23717)
EC numbers: 2.7.8.13 (phospho-N-acetylmuramoyl-pentapeptide-transferase)

The same reaction in each source database:
- SABIO-RK 9667: Undecaprenyl phosphate + UDP-N-acetylmuramoyl-glycyl-D-glutamyl-L-lysyl-L-alanyl-D-alanine = UMP + Undecaprenyl-diphospho-N-acetylmuramoyl-glycyl-D-glutamyl-L-lysyl-L-alanyl-D-alanine
